Relations of Homo sapiens KRTAP4-12 in Comparative Toxicogenomics Database, through Pathway Commons
This database curates links between chemicals and genes. Its gene-to-gene pairs are inferred by rule, often only because both genes are linked to the same chemical, so the cited papers may not show a direct effect.

KRTAP4-12 is affected by CGP 52608 [PMID 28238834]; Resveratrol [PMID 23557933]; aflatoxin B1 [PMID 27153756]; benzo[a]pyrene [PMID 27901495]; bisphenol A [PMID 29275510]; methylisothiazolinone [PMID 31629900].
KRTAP4-12 is in a complex with RORA.